Pathway figure: MNK1 pathway activity maintains protein synthesis in rapalog-treated gliomas
Paper: MNK1 pathway activity maintains protein synthesis in rapalog-treated gliomas. Michal Grzmil, et al. J Clin Invest. 2014 Feb 3;124(2):742-754. PMC3904612, F8
Automatic matches of the figure's words to Homo sapiens gene names (unchecked): MTOR, RPTOR, MKNK1, EIF4EBP1

Caption: Rapalogs abrogate mTORC1-mediated inhibition of 4EBP1 phosphorylation at Ser65 and Thr70. Activated by rapalogs, the MNK1 signaling pathway phosphorylates eIF4E and maintains 4EBP1 phosphorylation at Ser65. Activation of the MNK1/eIF4E pathway increases translation of cancer-promoting and antiapoptotic proteins, whereas 4EBP1 phosphorylation followed by eIF4E dissociation allows continued protein synthesis and, thus, cancer cell survival.
